Chemical structure and the apoptotic signaling pathway of fucoxanthin (Modified from )
Anticancer Compounds Derived from Marine Diatoms. Hanaa Ali Hussein, et al. Mar Drugs. 2020 Jul;18(7):356. PMC7401293, F6

Chemical structure and the apoptotic signaling pathway of fucoxanthin (Modified from []).
